Organism: Nitrosospira multiformis ATCC 25196
Source: RegPrecise 3
Regulator type: Transcription factor
Regulation mode: repressor
Size: 2 genes in 1 operons
Method: comparative genomics reconstruction; positions are relative to the first gene's start codon

Regulated operons:
- nrdA-nrdB. Site: CTACTATATATAGTAG at -112 (score 4.9). Genes: nrdA (Nmul_A2468): Ribonucleotide reductase of class Ia (aerobic), alpha subunit (EC 1.17.4.1); nrdB (Nmul_A2469): Ribonucleotide reductase of class Ia (aerobic), beta subunit (EC 1.17.4.1).

Regulon: NrdR regulon
Biological process: Deoxyribonucleotide biosynthesis
Effector: Deoxyribonucleotides
Regulator family: NrdR
Regulator locus tag: Nmul_A0005
Regulog: NrdR - Various betaproteobacteria
